Text mining of the figure suggests these Homo sapiens genes: IGF1, BDNF, APOE, TNF, IL1B, IGF2, IGF1R, IRS1

Caption: Genes regulated by ME mapped to the pre-existing signaling pathway based on IPA-modified gene networks and previous literature. The names of up-regulated genes are written in white characters on a black background, those of down-regulated genes are written in black characters on a gray background, and those of unaltered genes are written in black characters on a white background. The genes and pathways related to lipid metabolism (cholesterol-trafficking), protein synthesis and inflammatory response that were up-regulated by ME might be a key to the process of enhancing hippocampal function through increased AHN.
Paper: Long-Term Mild, rather than Intense, Exercise Enhances Adult Hippocampal Neurogenesis and Greatly Changes the Transcriptomic Profile of the Hippocampus. Koshiro Inoue, et al. PLoS One. 2015;10(6):e0128720. PMC4464753, Fig 7
Pathway figure: Long-Term Mild, rather than Intense, Exercise Enhances Adult Hippocampal Neurogenesis and Greatly Changes the Transcriptomic Profile of the Hippocampus
